MNXR164686: reaction in the MetaNetX namespace

Reaction: H(+) + NADPH + (11R)-dihydroartemisinic aldehyde = NADP(+) + (11R)-dihydroartemisinic alcohol
Mass and charge balanced.
EC numbers: 1.1.1

The same reaction in each source database:
- MetaCyc RXN-20255: (11R)-dihydroartemisinic alcohol + NADP+ <= (11R)-dihydroartemisinic aldehyde + NADPH + H+
